Lenbury2001_InsulinKineticsModel_A (BioModels BIOMD0000000878)

Organism: Homo sapiens
Publication: PMID 11226623
Annotated as: DOID:9351, GO:0042593

This a model from the article:
Modeling insulin kinetics: responses to a single oral glucose administration or ambulatory-fed conditions.
Lenbury Y, Ruktamatakul S, Amornsamarnkul S. Biosystems. 2001 Jan;59(1):15-25. 11226623 ,
Abstract:
This paper presents a nonlinear mathematical model of the glucose-insulin feedback system, which has been extended to incorporate the beta-cells' function on maintaining and regulating plasma insulin level in man. Initially, a gastrointestinal absorption term for glucose is utilized to effect the glucose absorption by the intestine and the subsequent release of glucose into the bloodstream, taking place at a given initial rate and falling off exponentially with time. An analysis of the model is carried out by the singular perturbation technique in order to derive boundary conditions on the system parameters which identify, in particular, the existence of limit cycles in our model system consistent with the oscillatory patterns often observed in clinical data. We then utilize a sinusoidal term to incorporate the temporal absorption of glucose in order to study the responses in the patients under ambulatory-fed conditions. A numerical investigation is carried out in this case to construct a bifurcation diagram to identify the ranges of parametric values for which chaotic behavior can be expected, leading to interesting biological interpretations.
This model was taken from the CellML repository and automatically converted to SBML.
The original model was: lenbury_ruktamatakul_amornsamarnkul_2001_A
The original CellML model was created by:
Catherine Lloyd
The University of Auckland
The Bioengineering Institute

Compartments: COMpartment (size 1)

Species
- x: initial 4.57; UniProt P01308 INS
- y: initial 1.9; NCIT:C2831
- z: initial 1.01; BTO:0000783

Reactions
1. Production of insulin: (nothing) => x
   modifiers: y (raises the rate), z (raises the rate)
   rate = COMpartment * function_for_formation_of_insulin(r_1, y, c_1, z)
2. Utilisation of insulin: x => (nothing)
   modifier: z (raises the rate)
   rate = COMpartment * Function_for_utilisation_of_insulin(r_2, x, z)
   NCIT:C25340
3. Production of glucose: (nothing) => y
   modifier: z (lowers the rate)
   rate = COMpartment * Function_for_production_of_glucose(epsilon, r_3, z, c_2)
4. utilisation of glucose: y => (nothing)
   modifier: x (raises the rate)
   rate = COMpartment * Function_for_utilisation_of_glucose(epsilon, r_4, x)
   NCIT:C25340
5. Production of Beta cell: (nothing) => z
   modifiers: y (raises the rate), z
   rate = COMpartment * Function_for_production_of_Beta_cell(r_5, y, y_hat, z_hat, z, r_6)
6. Removal of Beta Cell: z => (nothing)
   rate = COMpartment * Function_for_removal_of_Beta_Cell(r_7, z)
   NCIT:C64914

Functions
- function_for_formation_of_insulin(r_1, y, c_1, z) = z * (r_1 * y + c_1)
- Function_for_utilisation_of_insulin(r_2, x, z) = z * r_2 * x
- Function_for_production_of_glucose(epsilon, r_3, z, c_2) = epsilon * r_3 / z + epsilon * c_2
- Function_for_utilisation_of_glucose(epsilon, r_4, x) = epsilon * r_4 * x
- Function_for_production_of_Beta_cell(r_5, y, y_hat, z_hat, z, r_6) = r_5 * (y - y_hat) * (z_hat - z) + r_6 * z * (z_hat - z)
- Function_for_removal_of_Beta_Cell(r_7, z) = r_7 * z

Parameters
time_environment (time) = 1; r_1 = 0.2; r_2 = 0.1; c_1 = 0.1; r_3 = 0.1; r_4 = 0.1; c_2 = 0.1; r_5 = 0.1; r_6 = 0.1; r_7 = 0.05; z_hat = 2.5704; y_hat = 1.24
epsilon = 0.1